MNXR110802: 2-(S-glutathionyl)acetyl-chloride:glutathione 2-(S-glutathionyl)acetyltransferase

Reaction: 2-(S-Glutathionyl)acetyl chloride (MNXM1103437) + glutathione (MNXM490899) = 2-(S-Glutathionyl)acetyl glutathione (MNXM1103686) + chloride (MNXM735978)
Mass and charge balanced.
EC numbers: 2.5.1.18 (glutathione transferase)

The same reaction in each source database:
- KEGG R07094 (2-(S-glutathionyl)acetyl-chloride:glutathione 2-(S-glutathionyl)acetyltransferase): 2-(S-Glutathionyl)acetyl chloride + Glutathione <=> 2-(S-Glutathionyl)acetyl glutathione + Hydrochloric acid
- ModelSEED rxn07181 (2-(S-glutathionyl)acetyl-chloride:glutathione 2-(S-glutathionyl)acetyltransferase; R07094): GSH + 2-(S-Glutathionyl)acetyl chloride = H+ + Cl- + 2-(S-Glutathionyl)acetyl glutathione
- VMH HMR_7093: Reduced glutathione + 2-(S-Glutathionyl)acetyl chloride => Hydrochloric Acid + 2-(S-Glutathionyl)acetyl glutathione
